# Dalcotidine (JAN/INN)
KEGG drug D01698
Also called: KU 1257

Properties:
  Formula: C18H29N3O2
  Exact mass: 319.2260
  Mol weight: 319.44

Efficacy:
  Anti-ulcerative, H2 receptor antagonist

Targets:
  HRH2

Interactions:
  Drug interaction

Class:
  Gastrointestinal agent
  DG01975  Agents for peptic ulcer
  DG01481  Histamine receptor H2 antagonist

Classification:
  Drug groups > Gastrointestinal agent > DG01975  Agents for peptic ulcer > DG01481  Histamine receptor H2 antagonist
  Target-based classification of drugs > G Protein-coupled receptors > Rhodopsin family > Histamine > HRH2

Cross-references:
  CAS: 120958-90-9
  PubChem: 7848761
  LigandBox: D01698
